Curated chemical-gene interactions, Comparative Toxicogenomics Database
Organism: Gallus gallus

Effects on cell and tissue processes:
- the compound inhibits the reaction [Acetylcholine results in increased skeletal muscle contraction], in Back, Muscle, Skeletal (PMID 23545348)
- the compound inhibits the reaction [Carbachol results in increased skeletal muscle contraction], in Back, Muscle, Skeletal (PMID 23545348)
- the compound results in decreased skeletal muscle contraction, in Back, Muscle, Skeletal (PMID 23545348)

Compound: alpha-elapitoxin-Pc1, Pseudechis colletti (MeSH C582246)
